# [Cu-Zn] Superoxide dismutase complex
Organism: Homo sapiens
Complex Portal accession: CPX-2897
Also called: Copper–zinc superoxide dismutase
Assembly: Homodimer

Catalyzes the breakdown of two superoxide molecules into dioxygen and hydrogen peroxide, detoxifying superoxide radicals, a by-product of oxidative phosphorylation.

Properties: Each subunit contains one copper ion, one zinc ion, and an intrasubunit disulfide bond. The stability of the SOD1 dimer is affected by the presence of the highly conserved disulphide bridge, Cys58–Cys147. Each subunit of the homodimer contains one Cu atom, which is the site of catalytic activity, and one Zn atom, which may contribute to the structural framework of the enzyme.

Gene Ontology: superoxide dismutase activity (GO:0004784); removal of superoxide radicals (GO:0019430); superoxide dismutase complex (GO:1902693)

Components:
copper(2+) (CHEBI:29036), 2 copies
zinc(2+) (CHEBI:29105), 2 copies
SOD1 (Superoxide dismutase [Cu-Zn], UniProt P00441), 2 copies

Disease: Amyotrophic lateral sclerosis (ALS) [MONDO:0004976]: is a heterogeneous group of neurodegenerative disorders characterized by progressive loss of motor neurons of the primary motor cortex, brainstem and spinal cord, consequently resulting in muscle weakness, paralysis and ultimately the death. Pathologic features include the replacement of motor neurons with fibrous astrocytes and atrophy of anterior spinal nerve roots and corticospinal tracts. Disease onset is usually after the age of 50 and the process is usually fatal within 3 to 6 years. 10% of cases show familial inheritance, 20% of these are caused by mutation of the SOD1 gene.
EC: 1.15.1.1
PDB structures: 1azv, 1l3n
Evidence: physical interaction evidence used in manual assertion (ECO:0000353); intact:EBI-8545323